Brain Cholesterol Biosynthetic Pathway Is Altered in a Preclinical Model of Fragile X Syndrome
Brain Cholesterol Biosynthetic Pathway Is Altered in a Preclinical Model of Fragile X Syndrome. Martina Parente, et al. Int J Mol Sci. 2022 Mar;23(6):3408. PMC8955806, F1

A schematic illustration of the mevalonate pathway.
